GMP biosynthesis in Shewanella sp. (strain ANA-3)

Class: Purine metabolism

Sub-pathway: GMP from XMP (L-Gln route)
Step 1 of 1: GMP synthase [glutamine-hydrolyzing], gene guaA (Shewana3_1236), UniProt A0KUK2, EC 6.3.5.2
  XMP + L-glutamine + ATP + H2O = GMP + L-glutamate + AMP + diphosphate + 2 H(+) [RHEA:11680]
  Function: Catalyzes the synthesis of GMP from XMP.
  Evidence for the pathway: by sequence model
